Pathway figure: Cellular and molecular mechanisms of metformin: an overview
Paper: Cellular and molecular mechanisms of metformin: an overview. Benoit Viollet, et al. Clin Sci (Lond). ;122(6):253-270. PMC3398862, F2
Text mining of the figure suggests these Mus musculus genes: Sirt1, Acc, ac, Klf15

Caption: After hepatic uptake through OCT1, the mitochondria is the primary target of metformin which exerts specific and AMPK-independent inhibition of respiratory-chain complex 1. The resultant mild decrease in energy status leads to acute and transient inhibition of energy-consuming gluconeogenic pathway. In addition, through AMPK-dependent and -independent regulatory points, metformin can lead to the inhibition of glucose production by disrupting gluconeogenesis gene expression. In parallel, the LKB1-dependent activation of AMPK triggered by ATP depletion could reduce hepatic lipogenesis and exert an indirect effect on hepatic insulin sensitivity to control hepatic glucose output.
